(2S)-2-[(E)-[(2S)-2-amino-3-(4-hydroxyphenyl)propylidene]amino]-3-(4-hydroxyphenyl)propanal (cpd31843) in ModelSEED biochemistry

formula C18H21N2O3, charge 1, mass 313.375; SMILES [NH3+][C@H](/C=N/[C@H](C=O)Cc1ccc(O)cc1)Cc1ccc(O)cc1; InChIKey KTWDJFCRLSXAMU-KJJXXWTESA-O

MetaCyc CPD-21530

Formed in:
- 2 (2S)-2-amino-3-(4-hydroxyphenyl)propanal => H2O + H+ + (2S)-2-[(E)-[(2S)-2-amino-3-(4-hydroxyphenyl)propylidene]amino]-3-(4-hydroxyphenyl)propanal (rxn46763)
Consumed in:
- 2 Donor-H2 + (2S)-2-[(E)-[(2S)-2-amino-3-(4-hydroxyphenyl)propylidene]amino]-3-(4-hydroxyphenyl)propanal <=> H2O + 2 Acceptor + 4-{[(2S,5S)-5-[(4-hydroxyphenyl)methyl] piperazin-2-yl]methyl}phenol (rxn44661)